4,4'-Diaponeurosporene (cpd14866) in ModelSEED biochemistry

formula C30H42, charge 0, mass 402.0; SMILES CC(C)=C/C=C/C(C)=C/C=C/C(C)=C/C=C/C=C(C)/C=C/C=C(\C)CCC=C(C)C; InChIKey FPSYVUBUILNSRF-MQMKOTMBSA-N

Synonyms: (4E,6E,8E,10E,12E,14E,16E,18E)-2,6,10,15,19,23-hexamethyltetracosa-2,4,6,8,10,12,14,16,18,22-decaene; 7,8-dihydro-4,4'-diapocarotene; all-trans-4,4'-diaponeurosporene

KEGG C16145; MetaCyc CPD-9911; ChEBI 62743

Formed in:
- Dehydrosqualene => 6 H+ + 4,4'-Diaponeurosporene (rxn07468, EC 1.3.8.2)
- FADH2 + 4,4'-Diapolycopene => FAD + 4,4'-Diaponeurosporene (rxn16594, EC 1.3.8.2)
Consumed in:
- 4,4'-Diaponeurosporene => 4,4'-Diaponeurosporenic acid (rxn07469, EC 1.14.99.44)
- 2 O2 + 2 AH2 + 4,4'-Diaponeurosporene <=> 3 H2O + 2 A + 4,4'-Diaponeurosporen-4-al (rxn16575, EC 1.14.99.44)
- FADH2 + 4,4'-Diaponeurosporene => FAD + 4,4'-Diapo-zeta-carotene (rxn16593, EC 1.3.8.2)
- O2 + 4,4'-Diaponeurosporene + Donor-H2 <=> H2O + 4,4'-Diaponeurosporen-4-al + Acceptor (rxn25489, EC 1.14.99.-)
- 3 FADH2 + 4,4'-Diaponeurosporene => 3 FAD + Dehydrosqualene (rxn39847, EC 1.3.8.o)
- 3 O2 + 3 AH2 + 4,4'-Diaponeurosporene <=> 4 H2O + 3 A + 4,4'-Diaponeurosporenic acid (rxn39848)
- 2 O2 + 4,4'-Diaponeurosporene + 2 Donor-H2 <=> 3 H2O + 4,4'-Diaponeurosporen-4-al + 2 Acceptor (rxn44781, EC 1.14.99.M5)
- O2 + 4,4'-Diaponeurosporene + Donor-H2 <=> H2O + Acceptor + 4,4'-diaponeurosporen-1-ol (rxn45489)
- 2 O2 + 4 H+ + 4,4'-Diaponeurosporene + 2 Donor-H2 <=> 3 H2O + 4,4'-Diaponeurosporen-4-al + 2 Sulfur-Acceptors (rxn54028)